S-adenosyl-L-methionine biosynthesis in Teredinibacter turnerae (strain ATCC 39867 / T7901)

Class: Amino-acid biosynthesis

Sub-pathway: S-adenosyl-L-methionine from L-methionine
Step 1 of 1: S-adenosylmethionine synthase, gene metK (TERTU_3976), UniProt C5BTQ4, EC 2.5.1.6
  L-methionine + ATP + H2O = S-adenosyl-L-methionine + phosphate + diphosphate [RHEA:21080]
  Cofactors: Mg(2+), K(+)
  Location: Cytoplasm
  Function: Catalyzes the formation of S-adenosylmethionine (AdoMet) from methionine and ATP. The overall synthetic reaction is composed of two sequential steps, AdoMet formation and the subsequent tripolyphosphate hydrolysis which occurs prior to release of AdoMet from the enzyme.
  Evidence for the pathway: by sequence model
